Mitochondrial pyruvate carrier 1 (MPC1, YGL080W, UniProt P53157); also called MPC1, Protein FMP37

Organism: Saccharomyces cerevisiae S288C
General function: mitochondrial pyruvate transport
Specific function: Mediates the uptake of pyruvate into mitochondria.

Pathways:
Citric Acid Cycle 1434561204 (PW000970); TCA Cycle (PW002377)

Gene Ontology:
Function: mitochondrial pyruvate transport; integral component of mitochondrial inner membrane; pyruvate transmembrane transporter activity; mitochondrial pyruvate transmembrane transport